Organism: Methylorubrum extorquens (strain CM4 / NCIMB 13688) (Methylobacterium extorquens)

Sub-pathway: pyruvate from D-glyceraldehyde 3-phosphate
Step 2 of 5: Phosphoglycerate kinase, gene pgk (Mchl_2645), UniProt B7KNP6, EC 2.7.2.3
  (2R)-3-phosphoglycerate + ATP = (2R)-3-phospho-glyceroyl phosphate + ADP [RHEA:14801]
  Location: Cytoplasm
  Evidence for the pathway: by sequence model
Step 3 of 5: 2,3-bisphosphoglycerate-dependent phosphoglycerate mutase, gene gpmA (Mchl_2729), UniProt B7KNX9, EC 5.4.2.11
  (2R)-2-phosphoglycerate = (2R)-3-phosphoglycerate [RHEA:15901]
  Function: Catalyzes the interconversion of 2-phosphoglycerate and 3-phosphoglycerate.
  Evidence for the pathway: by sequence model
Step 4 of 5: Enolase, gene eno (Mchl_3012), UniProt B7KRB4, EC 4.2.1.11
  (2R)-2-phosphoglycerate = phosphoenolpyruvate + H2O [RHEA:10164]
  Cofactors: Mg(2+)
  Location: Cytoplasm. Secreted. Cell surface
  Function: Catalyzes the reversible conversion of 2-phosphoglycerate (2-PG) into phosphoenolpyruvate (PEP). It is essential for the degradation of carbohydrates via glycolysis.
  Evidence for the pathway: by sequence model

Pathway: glycolysis (carbohydrate degradation) in Methylorubrum extorquens (strain CM4 / NCIMB 13688) (Methylobacterium extorquens).
